Enzyme: Transferred to 1.21.98.2
EC 1.21.3.9
Class: Oxidoreductases > Catalysing the reaction X-H + Y-H = X-Y > With oxygen as acceptor

Comment
- Transferred entry: dichlorochromopyrrolate synthase, now classified as EC 1.21.98.2, dichlorochromopyrrolate synthase

History
- EC 1.21.3.9 created 2010 as EC 4.3.1.26, transferred 2013 to EC 1.21.3.9, deleted 2016
